MNXR204542: reaction in the MetaNetX namespace

Reaction: S-adenosyl-L-homocysteine + cerivastatin-M31 + H(+) + H2O = S-adenosyl-L-methionine + cerivastatin-M23
Mass and charge balanced.

The same reaction in each source database:
- VMH DELACCRVSM23hc: Water + h + S-Adenosyl-L-homocysteine + cerivastatin-M31 => S-Adenosyl-L-methionine + cerivastatin-M23
